L-tryptophan biosynthesis in Leptospira biflexa serovar Patoc (strain Patoc 1 / ATCC 23582 / Paris)

Class: Amino-acid biosynthesis

Sub-pathway: L-tryptophan from chorismate
Step 5 of 5: Tryptophan synthase alpha chain, gene trpA (LEPBI_I2607), UniProt Q5MI53, EC 4.2.1.20
  (1S,2R)-1-C-(indol-3-yl)glycerol 3-phosphate + L-serine = D-glyceraldehyde 3-phosphate + L-tryptophan + H2O [RHEA:10532]
  Function: The alpha subunit is responsible for the aldol cleavage of indoleglycerol phosphate to indole and glyceraldehyde 3-phosphate.
  Evidence for the pathway: by sequence model
Step 5 of 5: Tryptophan synthase beta chain, gene trpB (LEPBI_I2608), UniProt B0SM57, EC 4.2.1.20
  (1S,2R)-1-C-(indol-3-yl)glycerol 3-phosphate + L-serine = D-glyceraldehyde 3-phosphate + L-tryptophan + H2O [RHEA:10532]
  Cofactors: pyridoxal 5'-phosphate
  Evidence for the pathway: by sequence model
